GNAO1
Organism: Homo sapiens
Identifier: P09471
Protein name: Guanine nucleotide-binding protein G(o) subunit alpha

Regulation collected from pathway and interaction resources:
1. ADRA2A (Alpha-2A adrenergic receptor) activates GNAO1 [CA1, Cui2007, HINT, HPRD, SIGNOR, Wang; PMID 1849000, 16352729, 35245122, 36173843, 11732925, 7887906, 31160049]
2. CHRM2 (Muscarinic acetylcholine receptor M2) activates GNAO1 [CA1, Cui2007, HINT, SIGNOR, Wang; PMID 2823384, 2850835, 31073061, 36690613, 31160049]
3. RGS19 (Regulator of G protein signaling 19) acts on GNAO1 [ACSN, HINT, HPRD, Lit-BM-17; PMID 12011974, 20562099, 10364213, 8986788]
4. ADORA1 (Adenosine receptor A1) activates GNAO1 [HPRD, SIGNOR, SPIKE; PMID 10521440, 31160049, 16713569]
5. OPRD1 (Delta-type opioid receptor) activates GNAO1 [CA1, Cui2007, HPRD, Wang; PMID 15082510, 11259487, 8393523]
6. OPRK1 (Kappa-type opioid receptor) activates GNAO1 [CA1, Cui2007, HINT, SIGNOR, Wang; PMID 15082510, 37138078, 31160049]
7. OPRM1 (Mu-type opioid receptor) activates GNAO1 [CA1, Cui2007, HPRD, SIGNOR, Wang; PMID 15082510, 8393523, 31160049]
8. PTAFR (Platelet-activating factor receptor) activates GNAO1 [CA1, Cui2007, SIGNOR, Wang; PMID 1311408, 3013161, 31160049]
9. ADRA2B (Alpha-2B adrenergic receptor) activates GNAO1 [HINT, SIGNOR; PMID 32152538, 31160049]
10. ADRA2C (Alpha-2C adrenergic receptor) activates GNAO1 [HPRD, SIGNOR; PMID 1349607, 31160049]
11. CHRM4 (Muscarinic acetylcholine receptor M4) activates GNAO1 [HINT, SIGNOR; PMID 36450989, 31160049]
12. CNR1 (Cannabinoid receptor 1) activates GNAO1 [CA1, Cui2007, SIGNOR, Wang; PMID 15082510, 31160049]
13. CNR2 (Cannabinoid receptor 2) activates GNAO1 [CA1, Cui2007, SIGNOR, Wang; PMID 15082510, 31160049]
14. DRD2 (Dopamine receptor D2) activates GNAO1 [CA1, Cui2007, SIGNOR, Wang; PMID 1445393, 31160049]
15. DRD3 (Dopamine receptor D3) activates GNAO1 [CA1, Cui2007, SIGNOR, Wang; PMID 15102843, 31160049]
16. FFAR2 (Free fatty acid receptor 2) activates GNAO1 [HPRD, SIGNOR; PMID 12711604, 31160049]
17. GALR1 (Galanin receptor type 1) activates GNAO1 [HINT, SIGNOR; PMID 35594396, 31160049]
18. GHSR (Growth hormone secretagogue receptor type 1) activates GNAO1 [HINT, SIGNOR; PMID 35027551, 31160049]
19. HTR1B (5-hydroxytryptamine receptor 1B) activates GNAO1 [HINT, SIGNOR; PMID 29925951, 31160049]
20. OPRL1 (Nociceptin receptor) activates GNAO1 [CA1, Cui2007, SIGNOR, Wang; PMID 15082510, 31160049]
21. SSTR2 (Somatostatin receptor type 2) activates GNAO1 [CA1, Cui2007, HINT, Wang; PMID 1374909, 36138141]
22. ADORA2A (Adenosine receptor A2a) activates GNAO1 [SIGNOR; PMID 31160049]
23. ADORA2B (Adenosine receptor A2b) activates GNAO1 [SIGNOR; PMID 31160049]
24. BDKRB1 (B1 bradykinin receptor) activates GNAO1 [SIGNOR; PMID 31160049]
25. BDKRB2 (B2 bradykinin receptor) activates GNAO1 [SIGNOR; PMID 31160049]
26. CCKAR (Cholecystokinin receptor type A) activates GNAO1 [SIGNOR; PMID 31160049]
27. CCKBR (Gastrin/cholecystokinin type B receptor) activates GNAO1 [SIGNOR; PMID 31160049]
28. CHRM5 (Muscarinic acetylcholine receptor M5) activates GNAO1 [SIGNOR; PMID 31160049]
29. DRD4 (Dopamine receptor D4) activates GNAO1 [SIGNOR; PMID 31160049]
30. DRD5 (Dopamine receptor D5) activates GNAO1 [SIGNOR; PMID 31160049]
31. EDNRA (Endothelin-1 receptor) activates GNAO1 [SIGNOR; PMID 31160049]
32. EDNRB (Endothelin receptor type B) activates GNAO1 [KEGG, SIGNOR, Wang; PMID 31160049]
33. F2R (Proteinase-activated receptor 1) activates GNAO1 [SIGNOR; PMID 31160049]
34. F2RL1 (Proteinase-activated receptor 2) activates GNAO1 [SIGNOR; PMID 31160049]
35. F2RL2 (Proteinase-activated receptor 3) activates GNAO1 [SIGNOR; PMID 31160049]
36. F2RL3 (Proteinase-activated receptor 4) activates GNAO1 [SIGNOR; PMID 31160049]
37. FFAR1 (Free fatty acid receptor 1) activates GNAO1 [SIGNOR; PMID 31160049]
38. FFAR4 (Free fatty acid receptor 4) activates GNAO1 [SIGNOR; PMID 31160049]
39. GABBR1 (Gamma-aminobutyric acid type B receptor subunit 1) activates GNAO1 [CA1, Cui2007, Wang; PMID 12917685]
40. GALR3 (Galanin receptor type 3) activates GNAO1 [SIGNOR; PMID 31160049]
41. GPR119 (Glucose-dependent insulinotropic receptor) activates GNAO1 [SIGNOR; PMID 31160049]
42. GPR132 (Probable G protein-coupled receptor 132) activates GNAO1 [SIGNOR; PMID 31160049]
43. GPR17 (Uracil nucleotide/cysteinyl leukotriene receptor) activates GNAO1 [SIGNOR; PMID 31160049]
44. GPR183 (G protein-coupled receptor 183) activates GNAO1 [SIGNOR; PMID 31160049]
45. GPR34 (Probable G protein-coupled receptor 34) activates GNAO1 [SIGNOR; PMID 31160049]
46. GPR35 (G protein-coupled receptor 35) activates GNAO1 [SIGNOR; PMID 31160049]
47. GPR84 (G protein-coupled receptor 84) activates GNAO1 [SIGNOR; PMID 31160049]
48. GRM7 (Metabotropic glutamate receptor 7) activates GNAO1 [CA1, Cui2007, Wang; PMID 10488094]
49. GRPR (Gastrin-releasing peptide receptor) activates GNAO1 [SIGNOR; PMID 31160049]
50. HCRTR1 (Orexin/Hypocretin receptor type 1) activates GNAO1 [SIGNOR; PMID 31160049]
51. HCRTR2 (Orexin receptor type 2) activates GNAO1 [SIGNOR; PMID 31160049]
52. HRH1 (Histamine H1 receptor) activates GNAO1 [SIGNOR; PMID 31160049]
53. HRH2 (Histamine H2 receptor) activates GNAO1 [SIGNOR; PMID 31160049]
54. HRH3 (Histamine H3 receptor) activates GNAO1 [SIGNOR; PMID 31160049]
55. HTR1A (5-hydroxytryptamine receptor 1A) activates GNAO1 [SIGNOR; PMID 31160049]
56. HTR1D (5-hydroxytryptamine receptor 1D) activates GNAO1 [SIGNOR; PMID 31160049]
57. HTR1E (5-hydroxytryptamine receptor 1E) activates GNAO1 [SIGNOR; PMID 31160049]
58. HTR2C (5-hydroxytryptamine receptor 2C) activates GNAO1 [SIGNOR; PMID 31160049]
59. HTR4 (5-hydroxytryptamine receptor 4) activates GNAO1 [SIGNOR; PMID 31160049]
60. HTR6 (5-hydroxytryptamine receptor 6) activates GNAO1 [SIGNOR; PMID 31160049]
61. HTR7 (5-hydroxytryptamine receptor 7) activates GNAO1 [SIGNOR; PMID 31160049]
62. LPAR1 (Lysophosphatidic acid receptor 1) activates GNAO1 [SIGNOR, Wang; PMID 31160049]
63. LPAR2 (Lysophosphatidic acid receptor 2) activates GNAO1 [SIGNOR; PMID 31160049]
64. LPAR3 (Lysophosphatidic acid receptor 3) activates GNAO1 [SIGNOR; PMID 31160049]
65. LPAR4 (Lysophosphatidic acid receptor 4) activates GNAO1 [SIGNOR; PMID 31160049]
66. LPAR5 (Lysophosphatidic acid receptor 5) activates GNAO1 [SIGNOR; PMID 31160049]
67. LPAR6 (Lysophosphatidic acid receptor 6) activates GNAO1 [SIGNOR; PMID 31160049]
68. LTB4R (Leukotriene B4 receptor 1) activates GNAO1 [SIGNOR; PMID 31160049]
69. MC3R (Melanocortin receptor 3) activates GNAO1 [SIGNOR; PMID 31160049]
70. MCHR1 (Melanin-concentrating hormone receptor 1) activates GNAO1 [SIGNOR; PMID 31160049]
71. MRGPRX1 (Mas-related G protein-coupled receptor member X1) activates GNAO1 [SIGNOR; PMID 31160049]
72. MRGPRX2 (Mas-related G protein-coupled receptor member X2) activates GNAO1 [SIGNOR; PMID 31160049]
73. MTNR1A (Melatonin receptor type 1A) activates GNAO1 [SIGNOR; PMID 31160049]
74. MTNR1B (Melatonin receptor type 1B) activates GNAO1 [SIGNOR; PMID 31160049]
75. NMBR (Neuromedin-B receptor) activates GNAO1 [SIGNOR; PMID 31160049]
76. NMUR2 (Neuromedin-U receptor 2) activates GNAO1 [SIGNOR; PMID 31160049]
77. NPFFR1 (Neuropeptide FF receptor 1) activates GNAO1 [SIGNOR; PMID 31160049]
78. NPFFR2 (Neuropeptide FF receptor 2) activates GNAO1 [SIGNOR; PMID 31160049]
79. NTSR1 (Neurotensin receptor type 1) activates GNAO1 [SIGNOR; PMID 28341345]
80. OXGR1 (2-oxoglutarate receptor 1) activates GNAO1 [SIGNOR; PMID 31160049]
81. P2RY1 (P2Y purinoceptor 1) activates GNAO1 [SIGNOR; PMID 31160049]
82. P2RY10 (Putative P2Y purinoceptor 10) activates GNAO1 [SIGNOR; PMID 31160049]
83. P2RY11 (P2Y purinoceptor 11) activates GNAO1 [SIGNOR; PMID 31160049]
84. P2RY12 (P2Y purinoceptor 12) activates GNAO1 [SIGNOR; PMID 31160049]
85. P2RY13 (P2Y purinoceptor 13) activates GNAO1 [SIGNOR; PMID 31160049]
86. P2RY14 (P2Y purinoceptor 14) activates GNAO1 [SIGNOR; PMID 31160049]
87. P2RY4 (P2Y purinoceptor 4) activates GNAO1 [SIGNOR; PMID 31160049]
88. P2RY6 (P2Y purinoceptor 6) activates GNAO1 [SIGNOR; PMID 31160049]
89. PRLHR (Prolactin-releasing peptide receptor) activates GNAO1 [SIGNOR; PMID 31160049]
90. PTGER3 (Prostaglandin E2 receptor EP3 subtype) activates GNAO1 [SIGNOR; PMID 31160049]
91. S1PR1 (Sphingosine 1-phosphate receptor 1) activates GNAO1 [SIGNOR, Wang; PMID 31160049]
92. S1PR2 (Sphingosine 1-phosphate receptor 2) activates GNAO1 [SIGNOR, Wang; PMID 31160049]
93. S1PR3 (Sphingosine 1-phosphate receptor 3) activates GNAO1 [SIGNOR, Wang; PMID 31160049]
94. SSTR1 (Somatostatin receptor type 1) activates GNAO1 [CA1, Cui2007, Wang; PMID 8145728]
95. SSTR5 (Somatostatin receptor type 5) activates GNAO1 [SIGNOR; PMID 31160049]
96. TACR1 (Substance-P receptor) activates GNAO1 [SIGNOR; PMID 31160049]
97. UTS2R (Urotensin-2 receptor) activates GNAO1 [SIGNOR; PMID 31160049]
98. Signalling regulators without a cited paper, each activates GNAO1: AR, CXCL12, CXCR3, CXCR4, FZD1, FZD2, FZD3, FZD4, FZD5, FZD6, FZD7, FZD8, FZD9, PF4, SMO [Wang]; FZD10 [KEGG, Wang]
99. E2F4 (Transcription factor E2F4) regulates transcription of GNAO1 [HTRIdb; PMID 17531812]
100. FOXP3 (Forkhead box protein P3) regulates transcription of GNAO1 [HTRIdb; PMID 20554955]
101. Binding partners, no direction known: DCTN2 [HPRD, SPIKE; PMID 16169070]; GNB1 [HINT, Wang; PMID 29925951, 31073061, 33408414, 35027551, 35245122, 35594396, 35851571, 36138141, 36173843, 36450989, 36690613, 37138078, 37852260, 38332368, 38431681]; NGB [HPRD, SPIKE; PMID 12860983, 16189514]; RGS1 [HPRD, Wang; PMID 15215290]; RGS14 [HPRD, SPIKE; PMID 10926822, 16189514]; RGS16 [HINT, HPRD; PMID 15215290, 9079700, 9271201]; RGS4 [HINT, HPRD, SPIKE; PMID 10727532, 9660808, 16189514]; RGS7 [HPRD, SPIKE; PMID 9572280, 16189514]; RIC8A [HINT, HPRD, Lit-BM-17; PMID 12509430, 33961781]; S1PR5 [HPRD, SPIKE, Wang; PMID 11069896, 16189514]; TSHR [HPRD, NetPath; PMID 8552586, 17891229]

Intercellular roles and location: intracellular, plasma membrane
NetPath pathways: Corticotropin-releasing hormone (CRH); Thyroid-stimulating hormone (TSH)